Equation: tRNA(Gln) + L-glutamine + ATP = L-glutaminyl-tRNA(Gln) + AMP + diphosphate
Left side:
- tRNA(Gln): GENERIC:9662; reactive part AMP 3'-end residue (CHEBI:78442)
- L-glutamine [L-glutamine zwitterion]: CHEBI:58359; formula C5H10N2O3, charge 0; SMILES NC(=O)CC[C@H]([NH3+])C(=O)[O-]
- ATP [ATP(4−)]: CHEBI:30616; formula C10H12N5O13P3, charge -4; SMILES Nc1ncnc2c1ncn2[C@@H]1O[C@H](COP(=O)([O-])OP(=O)([O-])OP(=O)([O-])[O-])[C@@H](O)[C@H]1O
Right side:
- L-glutaminyl-tRNA(Gln): GENERIC:9681; reactive part 3'-(L-glutaminyl)adenylyl group (CHEBI:78521)
- AMP [adenosine 5'-monophosphate(2−)]: CHEBI:456215; formula C10H12N5O7P, charge -2; SMILES Nc1ncnc2c1ncn2[C@@H]1O[C@H](COP(=O)([O-])[O-])[C@@H](O)[C@H]1O
- diphosphate [diphosphate(3−)]: CHEBI:33019; formula HO7P2, charge -3; SMILES O=P([O-])([O-])OP(=O)([O-])O
Reaction SMILES (left to right): *P(=O)([O-])OC[C@H]1O[C@@H](N2C=NC3=C(N)N=CN=C32)[C@H](O)[C@@H]1O.NC(=O)CC[C@H]([NH3+])C(=O)[O-].NC1=NC=NC2=C1N=CN2[C@@H]1O[C@H](COP(=O)([O-])OP(=O)([O-])OP(=O)([O-])[O-])[C@@H](O)[C@H]1O>>*P(=O)([O-])OC[C@H]1O[C@@H](N2C=NC3=C2N=CN=C3N)[C@H](O)[C@@H]1OC(=O)[C@@H]([NH3+])CCC(N)=O.NC1=NC=NC2=C1N=CN2[C@@H]1O[C@H](COP(=O)([O-])[O-])[C@@H](O)[C@H]1O.O=P([O-])([O-])OP(=O)([O-])O
Status: approved, chemically balanced.

Enzymes curated in Swiss-Prot (154 proteins, 154 organisms):
- Escherichia coli (strain K12): glnS (P00962; experimental; PMID:12691748, PMID:15845536, PMID:18477696, PMID:23727144, PMID:9562563)
- Homo sapiens (Human): QARS1 (P47897; experimental; PMID:24656866)
- Actinobacillus succinogenes (strain ATCC 55618 / DSM 22257 / CCUG 43843 / 130Z): glnS (A6VP11; by sequence model)
- Aliivibrio fischeri (strain ATCC 700601 / ES114) (Vibrio fischeri): glnS (Q5E6P2; by sequence model)
- Aliivibrio fischeri (strain MJ11) (Vibrio fischeri): glnS (B5FC12; by sequence model)
- Aliivibrio salmonicida (strain LFI1238) (Vibrio salmonicida (strain LFI1238)): glnS (B6EHL7; by sequence model)
- Alteromonas mediterranea (strain DSM 17117 / CIP 110805 / LMG 28347 / Deep ecotype): glnS (B4RYH7; by sequence model)
- Arabidopsis thaliana (Mouse-ear cress): OVA9 (Q8W4F3; by similarity)
- Azotobacter vinelandii (strain DJ / ATCC BAA-1303): glnS (C1DHE5; by sequence model)
- Bordetella avium (strain 197N): glnS (Q2KVX0; by sequence model)
- Bordetella bronchiseptica (strain ATCC BAA-588 / NCTC 13252 / RB50) (Alcaligenes bronchisepticus): glnS (Q7WGA6; by sequence model)
- Bordetella parapertussis (strain 12822 / ATCC BAA-587 / NCTC 13253): glnS (Q7W4T0; by sequence model)
- Bordetella pertussis (strain Tohama I / ATCC BAA-589 / NCTC 13251): glnS (Q7VU94; by sequence model)
- Bos taurus (Bovine): QARS1 (Q3MHH4; by similarity)
- Bradyrhizobium diazoefficiens (strain JCM 10833 / BCRC 13528 / IAM 13628 / NBRC 14792 / USDA 110): glnS (Q89KR6; by sequence model)
- Buchnera aphidicola subsp. Acyrthosiphon pisum (strain 5A): glnS (B8D9J3; by sequence model)
- Buchnera aphidicola subsp. Acyrthosiphon pisum (strain APS) (Acyrthosiphon pisum symbiotic bacterium): glnS (P57490; by sequence model)
- Buchnera aphidicola subsp. Acyrthosiphon pisum (strain Tuc7): glnS (B8D7U5; by sequence model)
- Buchnera aphidicola subsp. Baizongia pistaciae (strain Bp): glnS (Q89AD4; by sequence model)
- Buchnera aphidicola subsp. Schizaphis graminum (strain Sg): glnS (Q8K9E1; by sequence model)
- Caenorhabditis elegans: qars-1 (O62431; by similarity)
- Chromobacterium violaceum (strain ATCC 12472 / DSM 30191 / JCM 1249 / CCUG 213 / NBRC 12614 / NCIMB 9131 / NCTC 9757 / MK): glnS (Q7NX86; by sequence model)
- Citrobacter koseri (strain ATCC BAA-895 / CDC 4225-83 / SGSC4696): glnS (A8AJD6; by sequence model)
- Clostridioides difficile (strain 630) (Peptoclostridium difficile): glnS (Q188C8; by sequence model)
- Clostridium kluyveri (strain ATCC 8527 / DSM 555 / NBRC 12016 / NCIMB 10680 / K1): glnS (A5N6Y3; by sequence model)
- Clostridium perfringens (strain 13 / Type A): glnS (Q8XMP3; by sequence model)
- Clostridium perfringens (strain ATCC 13124 / DSM 756 / JCM 1290 / NCIMB 6125 / NCTC 8237 / Type A): glnS (Q0TTG1; by sequence model)
- Clostridium perfringens (strain SM101 / Type A): glnS (Q0SVB1; by sequence model)
- Colwellia psychrerythraea (strain 34H / ATCC BAA-681) (Vibrio psychroerythus): glnS (Q47Z40; by sequence model)
- Cronobacter sakazakii (strain ATCC BAA-894) (Enterobacter sakazakii): glnS (A7MQT2; by sequence model)
- Cupriavidus metallidurans (strain ATCC 43123 / DSM 2839 / NBRC 102507 / CH34) (Ralstonia metallidurans): glnS (Q1LQ72; by sequence model)
- Cupriavidus necator (strain ATCC 17699 / DSM 428 / KCTC 22496 / NCIMB 10442 / H16 / Stanier 337) (Ralstonia eutropha): glnS (Q0K808; by sequence model)
- Cupriavidus taiwanensis (strain DSM 17343 / BCRC 17206 / CCUG 44338 / CIP 107171 / LMG 19424 / R1) (Ralstonia taiwanensis (strain LMG 19424)): glnS (B3R5N3; by sequence model)
- Deinococcus radiodurans (strain ATCC 13939 / DSM 20539 / JCM 16871 / CCUG 27074 / LMG 4051 / NBRC 15346 / NCIMB 9279 / VKM B-1422 / R1): glnS (P56926; by sequence model)
- Dictyostelium discoideum (Social amoeba): glnS (P14325; by similarity)
- Drosophila melanogaster (Fruit fly): GlnRS (Q9Y105; by similarity)
- Ectopseudomonas mendocina (strain ymp) (Pseudomonas mendocina): glnS (A4XVG2; by sequence model)
- Edwardsiella ictaluri (strain 93-146): glnS (C5BGA4; by sequence model)
- Encephalitozoon cuniculi (strain GB-M1) (Microsporidian parasite): ECU10_1460 (Q8SR10; by similarity)
- Enterobacter sp. (strain 638): glnS (A4W846; by sequence model)
- Enterocytozoon bieneusi (strain H348) (Microsporidian parasite): EBI_22570 (A9CSU5; by similarity)
- Erwinia tasmaniensis (strain DSM 17950 / CFBP 7177 / CIP 109463 / NCPPB 4357 / Et1/99): glnS (B2VBN3; by sequence model)
- Escherichia coli (strain 55989 / EAEC): glnS (B7L9L7; by sequence model)
- Escherichia coli (strain ATCC 8739 / DSM 1576 / NBRC 3972 / NCIMB 8545 / WDCM 00012 / Crooks): glnS (B1IY48; by sequence model)
- Escherichia coli (strain K12 / DH10B): glnS (B1X6L3; by sequence model)
- Escherichia coli (strain K12 / MC4100 / BW2952): glnS (C4ZWF6; by sequence model)
- Escherichia coli (strain SE11): glnS (B6HYN9; by sequence model)
- Escherichia coli (strain SMS-3-5 / SECEC): glnS (B1LLC4; by sequence model)
- Escherichia coli (strain UTI89 / UPEC): glnS (Q1REN7; by sequence model)
- Escherichia coli O127:H6 (strain E2348/69 / EPEC): glnS (B7UKW1; by sequence model)
- Escherichia coli O139:H28 (strain E24377A / ETEC): glnS (A7ZJ63; by sequence model)
- Escherichia coli O157:H7: glnS (Q8X9H8; by sequence model)
- Escherichia coli O157:H7 (strain EC4115 / EHEC): glnS (B5YQM4; by sequence model)
- Escherichia coli O17:K52:H18 (strain UMN026 / ExPEC): glnS (B7N9S6; by sequence model)
- Escherichia coli O1:K1 / APEC: glnS (A1A8U7; by sequence model)
- Escherichia coli O45:K1 (strain S88 / ExPEC): glnS (B7MFU7; by sequence model)
- Escherichia coli O6:H1 (strain CFT073 / ATCC 700928 / UPEC): glnS (Q8FJW4; by sequence model)
- Escherichia coli O6:K15:H31 (strain 536 / UPEC): glnS (Q0TK03; by sequence model)
- Escherichia coli O7:K1 (strain IAI39 / ExPEC): glnS (B7NMN1; by sequence model)
- Escherichia coli O8 (strain IAI1): glnS (B7M5J8; by sequence model)
- Escherichia coli O81 (strain ED1a): glnS (B7MPI5; by sequence model)
- Escherichia coli O9:H4 (strain HS): glnS (A7ZXU0; by sequence model)
- Escherichia fergusonii (strain ATCC 35469 / DSM 13698 / CCUG 18766 / IAM 14443 / JCM 21226 / LMG 7866 / NBRC 102419 / NCTC 12128 / CDC 0568-73): glnS (B7LKT3; by sequence model)
- Haemophilus ducreyi (strain 35000HP / ATCC 700724): glnS (Q7VLM3; by sequence model)
- Haemophilus influenzae (strain 86-028NP): glnS (Q4QK64; by sequence model)
- Haemophilus influenzae (strain ATCC 51907 / DSM 11121 / KW20 / Rd): glnS (P43831; by sequence model)
- Hamiltonella defensa subsp. Acyrthosiphon pisum (strain 5AT): glnS (C4K4J9; by sequence model)
- Hypocrea virens (strain Gv29-8 / FGSC 10586) (Gliocladium virens) (Trichoderma virens): virJ (G9N4A3; by similarity)
- Idiomarina loihiensis (strain ATCC BAA-735 / DSM 15497 / L2-TR): glnS (Q5QXQ2; by sequence model)
- Klebsiella pneumoniae subsp. pneumoniae (strain ATCC 700721 / MGH 78578): glnS (A6T6C3; by sequence model)
- Klebsiella variicola (strain 342) (Klebsiella pneumoniae): glnS (B5XZG7; by sequence model)
- Lupinus luteus (European yellow lupine): (P52780; by similarity)
- Mus musculus (Mouse): Qars1 (Q8BML9; by similarity)
- Neisseria gonorrhoeae (strain ATCC 700825 / FA 1090): glnS (Q5F7G0; by sequence model)
- Neisseria meningitidis serogroup A / serotype 4A (strain DSM 15465 / Z2491): glnS (P57000; by sequence model)
- Neisseria meningitidis serogroup B (strain ATCC BAA-335 / MC58): glnS (P56927; by sequence model)
- Nitrobacter hamburgensis (strain DSM 10229 / NCIMB 13809 / X14): glnS (Q1QMM1; by sequence model)
- Nitrobacter winogradskyi (strain ATCC 25391 / DSM 10237 / CIP 104748 / NCIMB 11846 / Nb-255): glnS (Q3SRI8; by sequence model)
- Nitrosomonas europaea (strain ATCC 19718 / CIP 103999 / KCTC 2705 / NBRC 14298): glnS1 (Q81ZS7; by sequence model)
- Pasteurella multocida (strain Pm70): glnS (P57847; by sequence model)
- Pectobacterium atrosepticum (strain SCRI 1043 / ATCC BAA-672) (Erwinia carotovora subsp. atroseptica): glnS (Q6D7J7; by sequence model)
- Pectobacterium carotovorum subsp. carotovorum (strain PC1): glnS (C6DBY6; by sequence model)
- Photobacterium profundum (strain SS9): glnS (Q6LTD1; by sequence model)
- Photorhabdus laumondii subsp. laumondii (strain DSM 15139 / CIP 105565 / TT01) (Photorhabdus luminescens subsp. laumondii): glnS (Q7N743; by sequence model)
- Polynucleobacter asymbioticus (strain DSM 18221 / CIP 109841 / QLW-P1DMWA-1) (Polynucleobacter necessarius subsp. asymbioticus): glnS (A4SZM1; by sequence model)
- Polynucleobacter necessarius subsp. necessarius (strain STIR1): glnS (B1XW11; by sequence model)
- Proteus mirabilis (strain HI4320): glnS (B4EV71; by sequence model)
- Pseudoalteromonas atlantica (strain T6c / ATCC BAA-1087): glnS (Q15TT6; by sequence model)
- Pseudoalteromonas translucida (strain TAC 125): glnS (Q3IGW8; by sequence model)
- Pseudomonas aeruginosa (strain ATCC 15692 / DSM 22644 / CIP 104116 / JCM 14847 / LMG 12228 / 1C / PRS 101 / PAO1): glnS (Q9I2U8; by sequence model)
- Pseudomonas aeruginosa (strain LESB58): glnS (B7VB85; by sequence model)
- Pseudomonas aeruginosa (strain UCBPP-PA14): glnS (Q02KT5; by sequence model)
- Pseudomonas putida (strain ATCC 47054 / DSM 6125 / CFBP 8728 / NCIMB 11950 / KT2440): glnS (Q88IU5; by sequence model)
- Pseudomonas syringae pv. tomato (strain ATCC BAA-871 / DC3000): glnS (Q87YQ1; by sequence model)
- Psychromonas ingrahamii (strain DSM 17664 / CCUG 51855 / 37): glnS (A1SS83; by sequence model)
- Ralstonia nicotianae (strain ATCC BAA-1114 / GMI1000) (Ralstonia solanacearum): glnS (Q8Y199; by sequence model)
- Ralstonia pickettii (strain 12J): glnS (B2U846; by sequence model)
- Rattus norvegicus (Rat): Qars1 (Q66H61; by similarity)
- Rhodopirellula baltica (strain DSM 10527 / NCIMB 13988 / SH1): glnS (Q7UX42; by sequence model)
- Saccharomyces cerevisiae (strain ATCC 204508 / S288c) (Baker's yeast): GLN4 (P13188; by similarity)
- Salmonella agona (strain SL483): glnS (B5EZC3; by sequence model)
- Salmonella arizonae (strain ATCC BAA-731 / CDC346-86 / RSK2980): glnS (A9MKA7; by sequence model)
- Salmonella choleraesuis (strain SC-B67): glnS (Q57RP8; by sequence model)
- Salmonella dublin (strain CT_02021853): glnS (B5FNC1; by sequence model)
- Salmonella enteritidis PT4 (strain P125109): glnS (B5QWD0; by sequence model)
- Salmonella gallinarum (strain 287/91 / NCTC 13346): glnS (B5R651; by sequence model)
- Salmonella heidelberg (strain SL476): glnS (B4TB84; by sequence model)
- Salmonella newport (strain SL254): glnS (B4SYN9; by sequence model)
- Salmonella paratyphi A (strain AKU_12601): glnS (B5BCC3; by sequence model)
- Salmonella paratyphi A (strain ATCC 9150 / SARB42): glnS (Q5PCH8; by sequence model)
- Salmonella paratyphi B (strain ATCC BAA-1250 / SPB7): glnS (A9MUG5; by sequence model)
- Salmonella paratyphi C (strain RKS4594): glnS (C0PWA7; by sequence model)
- Salmonella schwarzengrund (strain CVM19633): glnS (B4TQ00; by sequence model)
- Salmonella typhi: glnS (Q8Z8F8; by sequence model)
- Salmonella typhimurium (strain LT2 / SGSC1412 / ATCC 700720): glnS (Q8ZQX5; by sequence model)
- Schizosaccharomyces pombe (strain 972 / ATCC 24843) (Fission yeast): qrs1 (Q9Y7Y8; by similarity)
- Serratia proteamaculans (strain 568): glnS (A8GB43; by sequence model)
- Shewanella oneidensis (strain ATCC 700550 / JCM 31522 / CIP 106686 / LMG 19005 / NCIMB 14063 / MR-1): glnS (Q8EG26; by sequence model)
- Shigella boydii serotype 18 (strain CDC 3083-94 / BS512): glnS (B2TU51; by sequence model)
- Shigella boydii serotype 4 (strain Sb227): glnS (Q324M4; by sequence model)
- Shigella dysenteriae serotype 1 (strain Sd197): glnS (Q32IQ0; by sequence model)
- Shigella flexneri: glnS (Q83LY4; by sequence model)
- Shigella flexneri serotype 5b (strain 8401): glnS (Q0T6S8; by sequence model)
- Shigella sonnei (strain Ss046): glnS (Q3Z4C0; by sequence model)
- Sodalis glossinidius (strain morsitans): glnS (Q2NUP0; by sequence model)
- Stutzerimonas stutzeri (strain A1501) (Pseudomonas stutzeri): glnS (A4VL72; by sequence model)
- Tolumonas auensis (strain DSM 9187 / NBRC 110442 / TA 4): glnS (C4L887; by sequence model)
- Vairimorpha ceranae (strain BRL01) (Microsporidian parasite) (Nosema ceranae): NCER_100619 (C4V819; by similarity)
- Vibrio atlanticus (strain LGP32) (Vibrio splendidus (strain Mel32)): glnS (B7VIH6; by sequence model)
- Vibrio campbellii (strain ATCC BAA-1116): glnS (A7MT45; by sequence model)
- Vibrio cholerae serotype O1 (strain ATCC 39315 / El Tor Inaba N16961): glnS (Q9KTA6; by sequence model)
- Vibrio cholerae serotype O1 (strain ATCC 39541 / Classical Ogawa 395 / O395): glnS (A5F2T1; by sequence model)
- Vibrio cholerae serotype O1 (strain M66-2): glnS (C3LTP5; by sequence model)
- Vibrio parahaemolyticus serotype O3:K6 (strain RIMD 2210633): glnS (Q87RG4; by sequence model)
- Vibrio vulnificus (strain YJ016): glnS (Q7MMQ4; by sequence model)
- Xanthomonas campestris pv. campestris (strain 8004): glnS (Q4UR70; by sequence model)
- Xanthomonas campestris pv. campestris (strain ATCC 33913 / DSM 3586 / NCPPB 528 / LMG 568 / P 25): glnS (Q8PCB3; by sequence model)
- Xanthomonas citri pv. citri (strain 306): glnS (Q8PNZ5; by sequence model)
- Xanthomonas euvesicatoria pv. vesicatoria (strain 85-10) (Xanthomonas campestris pv. vesicatoria): glnS (Q3BX52; by sequence model)
- Xanthomonas oryzae pv. oryzae (strain KACC10331 / KXO85): glnS (Q5GWF4; by sequence model)
- Xanthomonas oryzae pv. oryzae (strain MAFF 311018): glnS (Q2NZL7; by sequence model)
- Xylella fastidiosa (strain 9a5c): glnS (Q9PDP1; by sequence model)
- Xylella fastidiosa (strain M12): glnS (B0U6D0; by sequence model)
- Xylella fastidiosa (strain Temecula1 / ATCC 700964): glnS (Q87DU6; by sequence model)
- Yersinia enterocolitica serotype O:8 / biotype 1B (strain NCTC 13174 / 8081): glnS (A1JQH0; by sequence model)
- Yersinia pestis: glnS (Q8ZDD9; by sequence model)
- Yersinia pestis (strain Pestoides F): glnS (A4TNX8; by sequence model)
- Yersinia pestis bv. Antiqua (strain Angola): glnS (A9R7G5; by sequence model)
- Yersinia pestis bv. Antiqua (strain Antiqua): glnS (Q1C540; by sequence model)
- Yersinia pestis bv. Antiqua (strain Nepal516): glnS (Q1CKN4; by sequence model)
- Yersinia pseudotuberculosis serotype I (strain IP32953): glnS (Q66DC5; by sequence model)
- Yersinia pseudotuberculosis serotype IB (strain PB1/+): glnS (B2K8A4; by sequence model)
- Yersinia pseudotuberculosis serotype O:1b (strain IP 31758): glnS (A7FKU1; by sequence model)
- Yersinia pseudotuberculosis serotype O:3 (strain YPIII): glnS (B1JG85; by sequence model)

Literature: PMID:14253448, PMID:23583912, PMID:9562563

Enzyme classification: EC 6.1.1.18, glutamine--tRNA ligase
Gene Ontology function: GO:0004819 glutamine-tRNA ligase activity
Cross-references: EcoCyc GLUTAMINE--TRNA-LIGASE-RXN; MetaCyc GLUTAMINE--TRNA-LIGASE-RXN; KEGG R03652
Rhea entry RHEA:20121.
